Pathway figure: Simplified diagram of mTORC1 and ERK1/2 signaling following muscle contraction
Paper: Skeletal muscle protein balance and metabolism in the elderly. Christopher S. Fry, et al. Curr Aging Sci. ;4(3):260-268. PMC5096733, F1
Automatic matches of the figure's words to Homo sapiens gene names (unchecked): EEF2K, RPS6, EEF2

Caption: A simplified diagram of mTORC1 and ERK1/2 signaling following muscle contraction. We hypothesize that dual activation of both pathways is required to maximally stimulate muscle protein synthesis following a bout of resistance exercise. The mTORC1 pathway is indicated in green and red and the ERK1/2 pathway is indicated in blue. Akt, protein kinase B; mTORC1, mammalian target of rapamycin complex 1; Raptor, regulatory associated protein of mTOR; S6K1, p70 ribosomal S6 kinase 1; rpS6, ribosomal protein S6; eEF2K, eukaryotic elongation factor 2 kinase; eEF2, eukaryotic elongation factor 2; 4E-BP1, eukaryotic initiation factor 4E binding protein 1; MEK1/2, mitogen activated protein kinase kinase 1/2; ERK1/2, extracelullar signal-regulated kinase 1/2; MNK1, map kinase-interacting kinase 1; RSK, p90 ribosomal protein S6 kinase.
